# Module M15: hydrogen peroxide catabolic process

Organism: Streptomyces coelicolor A3(2)
Source: Abasy Atlas
Method: natural decomposition of the regulatory network into locally independent modules

Genes:
- SCO0379: catalase
- SCO5206: hydrogen peroxide sensitive repressor

Enriched processes: hydrogen peroxide catabolic process (GO:0042744, q = 4.8e-02)
